OR4K14 (olfactory receptor, family 4, subfamily K, member 14)
Signalling relations curated in SPIKE. Organism: Homo sapiens.

- Member of: Olfactory receptors-F4 (family)